Carbohydrate metabolism in Pectobacterium atrosepticum (strain SCRI 1043 / ATCC BAA-672) (Erwinia carotovora subsp. atroseptica)

Class: Carbohydrate metabolism

Member: Apulose kinase, gene aplK (ECA1952), UniProt Q6D5T8, EC 2.7.1.233
  apulose + ATP = apulose 4-phosphate + ADP + H(+) [RHEA:57020] PMID:29867142
  Function: Involved in catabolism of D-apiose. Catalyzes phosphorylation of apulose to form apulose 4-phosphate.
  Evidence for the pathway: experimental (PMID:29867142)
Member: D-apionate oxidoisomerase, gene apnO (ECA0869), UniProt Q6D8V3, EC 1.1.1.421
  D-apionate + NAD(+) = 3-oxoisoapionate + NADH + H(+) [RHEA:57044] PMID:29867142
  Cofactors: Zn(2+)
  Function: Involved in catabolism of D-apiose. Catalyzes the conversion of D-apionate to 3-oxo-isoapionate.
  Evidence for the pathway: experimental (PMID:29867142)
Member: D-apiose isomerase, gene apsI (ECA1953), UniProt Q6D5T7, EC 5.3.1.36
  aldehydo-D-apiose = apulose [RHEA:56996] PMID:29867142
  Cofactors: Mg(2+)
  Location: Cytoplasm
  Evidence for the pathway: experimental (PMID:29867142)
Member: D-erythrulose-4-phosphate isomerase, gene derI (ECA0863), UniProt Q6D8V9, EC 5.3.1.34
  D-erythrulose 4-phosphate = D-erythrose 4-phosphate [RHEA:48784] PMID:29867142
  Function: Involved in catabolism of D-apiose. Catalyzes the isomerization of D-erythrulose 4-phosphate to D-erythrose 4-phosphate.
  Evidence for the pathway: experimental (PMID:29867142)
Member: L-erythrulose-1-phosphate isomerase, gene lerI (ECA0867), UniProt Q6D8V5, EC 5.3.1.33
  L-erythrulose 1-phosphate = D-erythrulose 4-phosphate [RHEA:49588] PMID:29867142
  Evidence for the pathway: experimental (PMID:29867142)
Member: L-erythrulose kinase, gene lerK (ECA0866), UniProt Q6D8V6, EC 2.7.1.209
  L-erythrulose + ATP = L-erythrulose 1-phosphate + ADP + H(+) [RHEA:48780] PMID:29867142
  Evidence for the pathway: experimental (PMID:29867142)
Member: 3-oxo-isoapionate decarboxylase, gene oiaC (ECA0868), UniProt Q6D8V4, EC 4.1.1.120
  3-oxoisoapionate + H(+) = L-erythrulose + CO2 [RHEA:57052] PMID:29867142
  Function: Involved in catabolism of D-apiose. Catalyzes decarboxylation of 3-oxo-isoapionate to L-erythrulose.
  Evidence for the pathway: experimental (PMID:29867142)
